# Treprostinil diolamine (USAN)
KEGG drug D10430
Also called: Orenitram (TN)

[Properties]
- Formula: C23H34O5. C4H11NO2
- Exact mass: 495.3196
- Mol weight: 495.65

[Efficacy]
- Antihypertensive, Prostaglandin I2 receptor agonist

[Diseases]
- Pulmonary arterial hypertension

[Targets]
- PTGIR

[Pathways of the targets]
- Neuroactive ligand-receptor interaction (hsa04080)
- Vascular smooth muscle contraction (hsa04270)
- Platelet activation (hsa04611)

[Metabolism]
- Enzyme: CYP2C8

[Class]
- Blood modifier agent
- DG01950  Antithrombotic agent
- DG01712  Antiplatelet agent
- Hormonal agent
- DG01961  Prostaglandin derivative
- DG01810  Prostacycline derivative
- Metabolizing enzyme substrate
- DG02918  CYP2C8 substrate

[Classification]
- Anatomical Therapeutic Chemical (ATC) classification > B BLOOD AND BLOOD FORMING ORGANS > B01 ANTITHROMBOTIC AGENTS > B01A ANTITHROMBOTIC AGENTS > B01AC Platelet aggregation inhibitors excl. heparin > B01AC21 Treprostinil
- Drug groups > Blood modifier agent > DG01950  Antithrombotic agent > DG01712  Antiplatelet agent > DG00161  Treprostinil
- Drug groups > Hormonal agent > DG01961  Prostaglandin derivative > DG01810  Prostacycline derivative > DG00161  Treprostinil
- Drug groups > Metabolizing enzyme substrate > DG02918  CYP2C8 substrate > DG00161  Treprostinil
- Target-based classification of drugs > G Protein-coupled receptors > Rhodopsin family > Prostacyclin > PTGIR
- Drug metabolizing enzymes and transporters [br08309.html] > Drug metabolizing enzymes

[Comment]
- Prostacycline derivative
- Treatment of pulmonary arterial hypertension
- ATC code: B01AC21
- Chemical structure group: DG00161
- Product (DG00161): D06213<JP/US> D08628<US> D10430<US>

[Cross-references]
- CAS: 830354-48-8
- PubChem: 172232523
